Organism: Staphylococcus aureus subsp. aureus COL
Source: CollecTF

Repressed targets (15):
- SACOL1400: site CGAACACGTGTTCT at NC_002951.2:1409984-1409997, Consensus search, DNA-array expression analysis, qRT-PCR [RNA], PMID 17085555
- SACOL0436: site CGAACATATGTTCT at NC_002951.2:442475-442488, Consensus search, DNA-array expression analysis, PMID 17085555
Operon SACOL0823 to SACOL0824
  - SACOL0823: site CGAACAAACGTTTG at NC_002951.2:845436-845449, Consensus search, DNA-array expression analysis, PMID 17085555
  - SACOL0824
- SACOL1304: site CGAACAAATATTCG at NC_002951.2:1319898-1319911, Consensus search, DNA-array expression analysis, PMID 17085555
- SACOL1374: site CGAACAAATGTTTG at NC_002951.2:1379513-1379526, Consensus search, DNA-array expression analysis, PMID 17085555
Operon SACOL1381 to SACOL1382
  - SACOL1381: site CGAACAAATGTTCT at NC_002951.2:1383577-1383590, Consensus search, DNA-array expression analysis, PMID 17085555
  - SACOL1382
Operon SACOL1389 to SACOL1390
  - SACOL1389: site CGAACGTACGTTTG at NC_002951.2:1395944-1395957, Consensus search, DNA-array expression analysis, PMID 17085555
  - SACOL1390
- SACOL1986: site CGAACATGTGTTCT at NC_002951.2:2049655-2049668, Consensus search, DNA-array expression analysis, PMID 17085555
- SACOL1999: site CGAACATATGTTCT at NC_002951.2:2059542-2059555, Consensus search, DNA-array expression analysis, PMID 17085555
Operon SACOL2162 to SACOL2160
  - SACOL2162: site GAAACATATTTTCG at NC_002951.2:2241730-2241743, Consensus search, DNA-array expression analysis, PMID 17085555
  - SACOL2161
  - SACOL2160

Regulon: LexA regulon
Regulator gene: Q9L4P1
